Type: synthetic organic

Targets:
- 5-HT4 receptor [Htr4] (antagonist; pKi 8.4-8.7; rat; PMID 9225293)
- 5-HT4 receptor [Htr4] (antagonist; pKi 9.7; mouse; PMID 8946946)
- 5-HT4 receptor [HTR4] (antagonist, selective; pKi 9.3-10.3; human; PMID 9349523, 9603189, 9351641, 10646498, 11218067, 11030734, 15351779)

Ligand: GR 113808